Organism: Bos taurus
Type: enzyme
General function: Energy production and conversion

Associated metabolites
Hydrogen

Protein: ATP synthase subunit a (gene ATP6, UniProt Q45LV1, BMDBP00729)